Transcription factor: ZNF217 (zinc finger protein 217)
Species: Homo sapiens
Database: TRRUST v2
Content: regulatory links found by sentence-based text mining and checked by hand

Repressed targets (1):
- CDH1 (cadherin 1): PMID 17130829
